Curated chemical-gene interactions, Comparative Toxicogenomics Database
Organism: organism not stated

The compound analog results in increased activity of protein mutant form:
- CFTR (PMID 21568323)

Interactions in context:
- CYP3A4 protein results in increased oxidation of the compound (PMID 10805063)

Compound: 1,4-dihydropyridine (MeSH C038806)
